Relations of Homo sapiens REST in Comparative Toxicogenomics Database, through Pathway Commons
Gene-to-gene relations here were derived automatically, often by joining two papers through a shared chemical. They need not mean that one gene acts on the other.

REST controls expression of TAC3.
REST has its expression controlled by JUN [PMID 26307266]; NOG [PMID 27188386]; SIRT1 [PMID 26307266]; ZMYND8 [PMID 26655721].
REST is affected by 17beta-estradiol [PMID 22574217, 32145629]; 5-fluorouracil [PMID 16584549]; 6-chloro-2,3,4,9-tetrahydro-1H-carbazole-1-carboxamide [PMID 26307266]; Aroclor 1254 [PMID 16934159]; Arsenic Trioxide [PMID 20458559]; CGP 52608 [PMID 28238834]; FR900359 [PMID 37730182]; Lactic Acid [PMID 30851411]; N-methyl-4-phenylpyridinium [PMID 19631241]; Resveratrol [PMID 26307266]; all-trans-retinoic acid [PMID 26655721]; aristolochic acid A [PMID 33212167]; benzo[a]pyrene [PMID 27901495]; benzo[a]pyrene diol epoxide I [PMID 26238291]; bisphenol A [PMID 25181051, 30953815]; caffeine [PMID 35688186]; carbamazepine [PMID 19539370]; copper(II) sulfate [PMID 19549813]; dorsomorphin [PMID 27188386]; folic acid [PMID 21867686]; leflunomide [PMID 28988120]; methylmercury compound [PMID 26610923]; ozone [PMID 35430440]; panobinostat [PMID 26272509, 27188386]; sirolimus [PMID 21245298].
REST is affected by trichostatin A [PMID 16330548]; urethane [PMID 28818685]; valproic acid [PMID 23179753, 27188386, 29154799]; vorinostat [PMID 27188386].
REST is in a complex with JUN; RORA.